Reaction: 2 adenosine 3',5'-bisphosphate (MNXM1103458) + Heparan sulfate, precursor 12 (MNXM11782) = 2 3'-phosphoadenylyl sulfate (MNXM1104555) + Heparan sulfate, precursor 11 (MNXM11781)
Not balanced or not checked.
Compounds:
- adenosine 3',5'-bisphosphate (MNXM1103458; chebi:58343), C10H11N5O10P2, charge -4, SMILES NC1=NC=NC2=C1N=CN2[C@@H]1O[C@H](COP(=O)([O-])[O-])[C@@H](OP(=O)([O-])[O-])[C@H]1O
- Heparan sulfate, precursor 12 (MNXM11782; biggM:hs_pre12)
- 3'-phosphoadenylyl sulfate (MNXM1104555; chebi:58339), C10H11N5O13P2S, charge -4, SMILES NC1=NC=NC2=C1N=CN2[C@@H]1O[C@H](COP(=O)([O-])OS(=O)(=O)[O-])[C@@H](OP(=O)([O-])[O-])[C@H]1O
- Heparan sulfate, precursor 11 (MNXM11781; biggM:hs_pre11)

The same reaction in each source database:
- BiGG: 2 H+ + Heparan sulfate, precursor 12 + 2 Adenosine 3',5'-bisphosphate = Heparan sulfate, precursor 11 + 2 3'-Phosphoadenylyl sulfate

Names: Uronyl 2-sulfotransferase, Golgi

Source identifiers: BiGG S2T4g
MetaNetX MNXR104158
